Calvin cycle in Bradyrhizobium sp. (strain BTAi1 / ATCC BAA-1182)

Class: Carbohydrate biosynthesis

Member: Fructose-1,6-bisphosphatase class 1 1, gene fbp1 (BBta_0445), UniProt A5E987, EC 3.1.3.11
  beta-D-fructose 1,6-bisphosphate + H2O = beta-D-fructose 6-phosphate + phosphate [RHEA:11064]
  Cofactors: Mg(2+)
  Location: Cytoplasm
  Evidence for the pathway: by sequence model
Member: Fructose-1,6-bisphosphatase class 1 2, gene fbp2 (BBta_6401), UniProt A5EQ67, EC 3.1.3.11
  beta-D-fructose 1,6-bisphosphate + H2O = beta-D-fructose 6-phosphate + phosphate [RHEA:11064]
  Cofactors: Mg(2+)
  Location: Cytoplasm
  Evidence for the pathway: by sequence model
